# intracellular multiplication protein IcmK
KEGG ortholog K12213
Symbol: icmK, traN, dotH

[Functional classification]
  KEGG Orthology (KO) > Brite Hierarchies > Protein families: signaling and cellular processes > Secretion system
  Secretion system > Type IV secretion system > Icm/Dot secretion system protein

[Cross-references]
  TC: 3.A.7.9.1 3.A.7.10.1
